Regulated entity: ATP6AP2
Type: protein
Organism: Homo sapiens
Identifier: O75787
Protein name: Renin receptor

Curated causal relations that act on it:
- REN (Renin) up-regulates ATP6AP2 by binding.
  Evidence (PMID 12045255; Homo sapiens, muscle, brain, kidney, smooth muscle): We report the expression cloning of the human renin receptor complementary dna encoding a 350-amino acid protein with a single transmembrane domain and no homology with any known membrane protein. Transfected cells stably expressing the receptor showed renin- and prorenin-specific binding. The binding of renin induced a fourfold increase of the catalytic efficiency of angiotensinogen conversion to angiotensin i and induced an intracellular signal with phosphorylation of serine and tyrosine residues associated to an activation of map kinases erk1 and erk2